Reactions and enzymes of one metabolic pathway
1. glycerophosphoethanolamine + H2O = sn-glycerol 3-phosphate + ethanolamine
   enzyme: glycerophosphocholine phosphodiesterase (EC 3.1.4.2) [Homo sapiens GDPD5, GPCPD1; Mus musculus Gdpd5, Gpcpd1; Saccharomyces cerevisiae S288C GDE1]; glycerophosphodiester phosphodiesterase (EC 3.1.4.46) [Escherichia coli K-12 glpQ, ugpQ; Arabidopsis thaliana GDPD1, GDPD2, GDPD3, GDPD4, GDPD5, GDPD6, GDPDL1, GDPDL3, GDPDL4, GDPDL5, GDPDL6, GDPDL7; Bacillus subtilis subsp. subtilis str. 168 glpQ, yhdW]
   note: natural substrates
   ids: KEGG R01470; MetaCyc RXN-14160; SABIO-RK 397; BRENDA BS360971,BS73881
2. 1,2-dioleoyl-sn-glycero-3-phosphoethanolamine + H2O = 1-oleoyl-sn-glycero-3-phosphoethanolamine + oleate
   enzyme: phospholipase A2 (EC 3.1.1.4) [Homo sapiens ABHD3, PLA2G1B, PLA2G4A, PLA2G4B, PLA2G4C, PLA2G4D, PLA2G4E, PLA2G4F, PLA2G3, PLA2G5, PLA2G2A, PLA2G2D; Mus musculus Abhd3, Pla2g1b, Pla2g4a, Pla2g4b, Pla2g4c, Pla2g4d, Pla2g4e, Pla2g4f, Pla2g3, Pla2g5, Pla2g2a, Pla2g2c; Saccharomyces cerevisiae S288C LPL1; Escherichia coli K-12 pldA; Arabidopsis thaliana PLA2-ALPHA, PLA2-BETA, PLA2-GAMMA, PLA2-DELTA]
   note: natural substrates
   ids: MetaCyc RXN-15067; BRENDA BS390497
3. oleoyl-CoA + 1-oleoyl-sn-lysophosphatidylethanolamine = CoA + 1,2-dioleoyl-sn-lysophosphatidylethanolamine
   enzyme: 1-alkenylglycerophosphoethanolamine O-acyltransferase (EC 2.3.1.121) [Homo sapiens LPCAT4; Mus musculus Lpcat4]; 1-acylglycerophosphocholine O-acyltransferase (EC 2.3.1.23) [Homo sapiens LPCAT4, MBOAT1, MBOAT2, LPCAT3, LPCAT1, LPCAT2, PRDX6; Mus musculus Lpcat4, Mboat1, Mboat2, Lpcat3, Lpcat1, Lpcat2, Prdx6; Saccharomyces cerevisiae S288C ALE1, SLC1; Arabidopsis thaliana LPEAT1, LPEAT2, LPCAT1, LPCAT2]; 1-acylglycerol-3-phosphate O-acyltransferase (EC 2.3.1.51) [Homo sapiens ABHD5, GPAT2, GPAT3, LCLAT1, MBOAT2, LPCAT1, LPCAT2, AGPAT1, AGPAT2, AGPAT3, AGPAT4, AGPAT5; Mus musculus Abhd5, Gpat2, Gpat3, Lclat1, Lpcat1, Lpcat2, Agpat1, Agpat2, Agpat3, Agpat4, Agpat5, Pnpla3; Saccharomyces cerevisiae S288C ALE1, ICT1, LOA1, SLC1; Escherichia coli K-12 plsC, yihG; Arabidopsis thaliana At4g24160, LPAT1, LPAT2, LPAT3, LPAT4, LPAT5, LPEAT1]
   note: natural substrates
   ids: MetaCyc RXN-15036; BRENDA BS454449
4. 1-(oleoyl)-sn-glycero-3-phosphoethanolamine + H2O = sn-glycero-3-phosphoethanolamine + oleate + H+
   enzyme: lysophospholipase (EC 3.1.1.5) [Homo sapiens LIPC, ASPG, PLA2G4A, PLA2G4B, PLA2G4C, PLA2G15, PLB1, PNPLA6, PNPLA7, PNPLA8, PLA2G6; Mus musculus Lipc, Aspg, Pla2g4a, Pla2g4b, Pla2g4c, Pla2g15, Plb1, Pnpla6, Pnpla7, Pnpla8, Pla2g6; Saccharomyces cerevisiae S288C NTE1, PLB1, PLB2, PLB3; Escherichia coli K-12 pldB, tesA]
   note: natural substrates
   ids: MetaCyc RXN-15035
Gene names in square brackets are Swiss-Prot proteins with that EC number.

Pathway: phospholipid remodeling (phosphatidylethanolamine, yeast) (MetaCyc pathway; reactions matched in BKMS-react)